Pathway figure: Metabolic pathways in NENs
Paper: Metabolic changes in neuroendocrine neoplasms. Chunhua Hu, et al. Cell Mol Life Sci. 2025 Dec;82(1). PMC12084448, F1
Candidate Homo sapiens genes, from OCR of the figure and alias matching: CD36, TG, FASN, MTOR, ACLY, ACSS2, SLC1A5

Caption: Schematic overview of metabolic pathways in NENs. PI3K/AKT/mTOR pathway plays an important role in the glycometabolism, lipid, and amino acid metabolism processes of NENs
